Candidate Homo sapiens genes, from OCR of the figure and alias matching: NOTCH1, E2F4, MCIDAS, MYB, CCNO, RFX3, RFX2, FOXJ1, MCC

Caption: Molecular pathways involved in multiciliogenesis. Different transcriptional regulators associated with each step in the program are shown, along with the regulatory relationships among them, together with the NOTCH signaling pathway that controls the initiation of the program. Black lines ending with a perpendicular line indicate an inhibitory effect. Dotted arrows and black arrows illustrate stimulation by different transcription factors. In progenitor cells, GEMININ is expressed at high levels, inhibiting MCIDAS and GEMC1 [11]. At this point, cell cycle genes are active and cilia-related genes remain repressed. For cells to differentiate in multiciliate cell lineage, GEMININ levels must drop while the levels of GEMC1 increase. GEMC1 interact with the E2F4/5 and DP1 transcription factors, promoting the transcriptional activation of MCIDAS, which also forms complexes with E2F4/5 and DP1 [11]. These complexes activate genes required for centriole amplification and cilia formation, pushing cells toward multiciliogenesis. MCIDAS is upstream of TAp73, where TAp73 is a master transcriptional regulator of motile multiciliogenesis in airways, directly controlling MYB, CCNO, FOXJ1, and RFX2/3. MYB and CCNO are involved in centriole amplification, while FOXJ1 and RFX are implicated in cilia formation [17,31,74]. Created with BioRender.com (accessed on 10 July 2023).
Paper: Transcriptional Regulation of Airway Epithelial Cell Differentiation: Insights into the Notch Pathway and Beyond. Guadalupe Cumplido-Laso, et al. Int J Mol Sci. 2023 Oct;24(19):14789. PMC10573127, F2
Pathway figure: Molecular pathways involved in multiciliogenesis
